A KEGG ortholog group

Reactions catalysed
* Methylamine + L-Glutamate <=> Ammonia + N-Methyl-L-glutamate (R01586)

Pathways
* Methane metabolism (map00680)
* Metabolic pathways (map01100)
* Microbial metabolism in diverse environments (map01120)

Functional classification
* Enzymes > 2. Transferases > 2.1  Transferring one-carbon groups > 2.1.1  Methyltransferases > 2.1.1.21  methylamine---glutamate N-methyltransferase

This ortholog is methylamine---glutamate N-methyltransferase subunit C.
KEGG ortholog K22083
Symbol: mgsC
EC: 2.1.1.21

Cross-references
* GO: 0047148

References
* Gruffaz C et al. Genes of the N-methylglutamate pathway are essential for growth of Methylobacterium extorquens DM4 with monomethylamine. Appl Environ Microbiol 80:3541-50 (2014) doi:10.1128/AEM.04160-13
* Latypova E et al. Genetics of the glutamate-mediated methylamine utilization pathway in the facultative methylotrophic beta-proteobacterium Methyloversatilis universalis FAM5. Mol Microbiol 75:426-39 (2010) doi:10.1111/j.1365-2958.2009.06989.x
